oligomycin A
Homo sapiens, Comparative Toxicogenomics Database, MeSH C031004

Oligomycin A results in increased expression of protein:
- CD14, FUT4 (PMID 26036281)

Interactions in context:
- [PINK1 protein affects the susceptibility to [Trifluoperazine co-treated with Antimycin A co-treated with oligomycin A]] which affects the expression of ATP6V1H mRNA (PMID 28366621)
- [PINK1 protein affects the susceptibility to [Trifluoperazine co-treated with Antimycin A co-treated with oligomycin A]] which affects the expression of LAMP1 mRNA (PMID 28366621)
- PINK1 protein affects the reaction [[oligomycin A co-treated with Antimycin A] affects the localization of PRKN protein] (PMID 28366621)
- PINK1 protein affects the reaction [[oligomycin A co-treated with Antimycin A] affects the localization of TFEB protein] (PMID 28366621)
- PINK1 protein affects the reaction [[oligomycin A co-treated with Antimycin A] results in increased expression of SQSTM1 mRNA] (PMID 28366621)
- PINK1 protein affects the susceptibility to [Trifluoperazine co-treated with Antimycin A co-treated with oligomycin A] (PMID 28366621)
- [PINK1 protein affects the susceptibility to [Trifluoperazine co-treated with Antimycin A co-treated with oligomycin A]] which affects the expression of TFEB mRNA (PMID 28366621)
- Trifluoperazine affects the reaction [PINK1 protein affects the reaction [[oligomycin A co-treated with Antimycin A] affects the localization of TFEB protein]] (PMID 28366621)
- [oligomycin A co-treated with Antimycin A] affects the localization of PRKN protein (PMID 28366621)
- [oligomycin A co-treated with Antimycin A] results in increased expression of SQSTM1 mRNA (PMID 28366621)
- [oligomycin A co-treated with Antimycin A] affects the localization of TFEB protein (PMID 28366621)

Effects on cell and tissue processes:
- oligomycin A affects the reaction [[Glucose results in increased glycolytic process] which results in increased ATP biosynthetic process], in Hep G2 Cells, Intracellular Space (PMID 31654802)
- oligomycin A inhibits the reaction [[Galactose results in increased oxidative phosphorylation] which results in increased ATP biosynthetic process], in Hep G2 Cells, Intracellular Space (PMID 31654802)
- oligomycin A results in decreased ATP biosynthetic process, in HL-60 Cells (PMID 26036281)
- oligomycin A results in increased macrophage differentiation, in HL-60 Cells (PMID 26036281)
- oligomycin A results in increased myeloid cell differentiation, in HL-60 Cells (PMID 26036281)
- bifonazole inhibits the reaction [oligomycin A results in increased negative regulation of ATP biosynthetic process], in HeLa Cells (PMID 28942281)
- compound 968 inhibits the reaction [oligomycin A results in increased negative regulation of ATP biosynthetic process], in HeLa Cells (PMID 28942281)
- Cyclosporine inhibits the reaction [oligomycin A results in increased negative regulation of ATP biosynthetic process], in HeLa Cells (PMID 28942281)
- MitoTEMPO inhibits the reaction [oligomycin A results in increased negative regulation of ATP biosynthetic process], in HeLa Cells (PMID 28942281)
- [oligomycin A co-treated with Deoxyglucose] results in increased negative regulation of ATP biosynthetic process, in HeLa Cells (PMID 28942281)
- oligomycin A results in increased negative regulation of mitotic cell cycle, in HL-60 Cells (PMID 26036281)
- oligomycin A results in increased reactive oxygen species biosynthetic process, in Kidney Tubules, Proximal, Epithelial Cells, Cells, Cultured (PMID 26260164)
